Protein–protein interaction (PPI) network of the bioactive compound KRN against obesity
In Silico exploration of Karanjin for anti-obesity potential through ADMET profiling, network pharmacology, molecular docking, and molecular dynamics simulations. Natasha Sura Anak Lubau, et al. Sci Rep. 2025;15(NA). PMC12485200, F4

Protein–protein interaction (PPI) network of the bioactive compound KRN against obesity. Node sizes correspond to their degrees, with larger nodes representing higher degrees of connectivity, while darker colours highlight the importance of nodes, with darker shades indicating more significant hub genes. Key nodes, including SRC, GFR, HIF1A, PIK3CA, MTOR, STAT1, GSK3B, and CASP3, are identified as potential therapeutic targets in obesity-related pathways

Possible Homo sapiens genes, matched automatically to the figure's text: CA12, P2RY12, CA4, ITK, CTSD, CA1, ESRRA, CCKBR, ANPEP, AHR, MIF, CYP17A1, CDK4, CDK2, AR, JAK2, PTPN1, APP, KDR, TRIM24, THRA, GABRA1, CYP1B1, PLG, PIK3CA, SLC6A3, ACHE, MTOR, ZAP70, PTGS2, SUMO1, ABCG2, CASP3, HIF1A, ESR2, BRS3, TNKS2, LIPE, DUSP16, ACACB, TNKS, AXL, CYP1A2, HCK
